Equation: ethyl (S)-3-hydroxyhexanoate + NADP(+) = ethyl 3-oxohexanoate + NADPH + H(+)
Left side:
- ethyl (S)-3-hydroxyhexanoate: CHEBI:16036; formula C8H16O3, charge 0; SMILES CCC[C@H](O)CC(=O)OCC
- NADP(+) [NADP(3−)]: CHEBI:58349; formula C21H25N7O17P3, charge -3; SMILES NC(=O)c1ccc[n+]([C@@H]2O[C@H](COP(=O)([O-])OP(=O)([O-])OC[C@H]3O[C@@H](n4cnc5c(N)ncnc54)[C@H](OP(=O)([O-])[O-])[C@@H]3O)[C@@H](O)[C@H]2O)c1
Right side:
- ethyl 3-oxohexanoate: CHEBI:18119; formula C8H14O3, charge 0; SMILES CCCC(=O)CC(=O)OCC
- NADPH [NADPH(4−)]: CHEBI:57783; formula C21H26N7O17P3, charge -4; SMILES NC(=O)C1=CN([C@@H]2O[C@H](COP(=O)([O-])OP(=O)([O-])OC[C@H]3O[C@@H](n4cnc5c(N)ncnc54)[C@H](OP(=O)([O-])[O-])[C@@H]3O)[C@@H](O)[C@H]2O)C=CC1
- H(+) [hydron]: CHEBI:15378; formula H, charge 1; SMILES [H+]
Reaction SMILES (left to right): CCC[C@H](O)CC(=O)OCC.NC(=O)C1=CC=C[N+]([C@@H]2O[C@H](COP(=O)([O-])OP(=O)([O-])OC[C@H]3O[C@@H](N4C=NC5=C4N=CN=C5N)[C@H](OP(=O)([O-])[O-])[C@@H]3O)[C@@H](O)[C@H]2O)=C1>>CCCC(=O)CC(=O)OCC.NC(=O)C1=CN([C@@H]2O[C@H](COP(=O)([O-])OP(=O)([O-])OC[C@H]3O[C@@H](N4C=NC5=C4N=CN=C5N)[C@H](OP(=O)([O-])[O-])[C@@H]3O)[C@@H](O)[C@H]2O)C=CC1.[H+]
Status: approved, chemically balanced.

Literature: PMID:3280313

Enzyme classification: EC 1.1.1.280, (S)-3-hydroxyacid-ester dehydrogenase
Gene Ontology function: GO:0047109 (S)-3-hydroxyacid-ester dehydrogenase activity
Cross-references: MetaCyc 1.2.1.56-RXN; KEGG R04106
Rhea entry RHEA:18269.
